Left side:
- 3-aminobutan-2-ol [3-aminobutan-2-ol(1+)]: CHEBI:195440; formula C4H12NO, charge 1; SMILES CC([NH3+])C(C)O
- NADP(+) [NADP(3−)]: CHEBI:58349; formula C21H25N7O17P3, charge -3; SMILES NC(=O)c1ccc[n+]([C@@H]2O[C@H](COP(=O)([O-])OP(=O)([O-])OC[C@H]3O[C@@H](n4cnc5c(N)ncnc54)[C@H](OP(=O)([O-])[O-])[C@@H]3O)[C@@H](O)[C@H]2O)c1
- H2O [water]: CHEBI:15377; formula H2O, charge 0; SMILES O
Right side:
- acetoin: CHEBI:15688; formula C4H8O2, charge 0; SMILES CC(=O)C(C)O
- NH4(+) [ammonium]: CHEBI:28938; formula H4N, charge 1; SMILES [NH4+]
- NADPH [NADPH(4−)]: CHEBI:57783; formula C21H26N7O17P3, charge -4; SMILES NC(=O)C1=CN([C@@H]2O[C@H](COP(=O)([O-])OP(=O)([O-])OC[C@H]3O[C@@H](n4cnc5c(N)ncnc54)[C@H](OP(=O)([O-])[O-])[C@@H]3O)[C@@H](O)[C@H]2O)C=CC1
- H(+) [hydron]: CHEBI:15378; formula H, charge 1; SMILES [H+]
Reaction SMILES (left to right): CC([NH3+])C(C)O.NC(=O)C1=CC=C[N+]([C@@H]2O[C@H](COP(=O)([O-])OP(=O)([O-])OC[C@H]3O[C@@H](N4C=NC5=C4N=CN=C5N)[C@H](OP(=O)([O-])[O-])[C@@H]3O)[C@@H](O)[C@H]2O)=C1.[H]O[H]>>CC(=O)C(C)O.[H][N+]([H])([H])[H].NC(=O)C1=CN([C@@H]2O[C@H](COP(=O)([O-])OP(=O)([O-])OC[C@H]3O[C@@H](N4C=NC5=C4N=CN=C5N)[C@H](OP(=O)([O-])[O-])[C@@H]3O)[C@@H](O)[C@H]2O)C=CC1.[H+]
Status: approved, chemically balanced.

These participants make up RHEA:76931: 3-aminobutan-2-ol + NADP(+) + H2O = acetoin + NH4(+) + NADPH + H(+)
Comment: Published in: Mayol, O., Bastard, K., Beloti, L., Frese, A., Turkenburg, J.P., Petit, J.L., Mariage, A., Debard, A., Pellouin, V., Perret, A., de Berardinis, V., Zaparucha, A., Grogan, G. and Vergne-Vaxelaire, C. A family of native amine dehydrogenases for the asymmetric reductive amination of ketones. Nature Catalysis 2 (2019) 324–333. DOI:10.1038/s41929-019-0249-z
Specific form of: a secondary alkyl amine + NADP(+) + H2O = a ketone + NH4(+) + NADPH + H(+) (RHEA:74179)
